# EGL3 regulon

Organism: Arabidopsis thaliana
Source: ATRM (Arabidopsis Transcriptional Regulatory Map)

Activated targets (10):
- ETC1 (AT1G01380), Homeodomain-like superfamily protein: PMID 19395683, 17885086, 18644155, 15542499
- MYBL2 (AT1G71030), MYB-like 2: PMID 19136646, 19401413
- GL2 (AT1G79840), HD-ZIP IV family of homeobox-leucine zipper protein with lipid-binding START domain-containing protein: PMID 19136646, 19401413, 17885086, 17644729, 14627722, 17461792, 15542499
- MES6 (AT2G23550), methyl esterase 6: PMID 19136646, 19401413
- ABE4 (AT2G23580), methyl esterase 4: PMID 19136646, 19401413
- TTG2 (AT2G37260), WRKY family transcription factor family protein: PMID 17766401
- CPC (AT2G46410), Homeodomain-like superfamily protein: PMID 17376028, 17885086, 18644155, 14627722, 17027738, 15542499
- ETC3 (AT4G01060), C-terminal domain phosphatase-like 3: PMID 18644155
- TT8 (AT4G09820), basic helix-loop-helix (bHLH) DNA-binding superfamily protein: PMID 16709193, 12917293, 18036197
- TRY (AT5G53200), Homeodomain-like superfamily protein: PMID 19395683, 17885086, 18644155, 17027738, 15967776, 15542499

Repressed targets (3):
- LDOX (AT4G22880), leucoanthocyanidin dioxygenase: PMID 19621239
- FLS1 (AT5G08640), flavonol synthase 1: PMID 19621239
- TT4 (AT5G13930), Chalcone and stilbene synthase family protein: PMID 19621239

Regulator gene: AT1G63650, basic helix-loop-helix (bHLH) DNA-binding superfamily protein
